# Operon: Maltodextrins and Maltose Transport Inactivation (SMP0002254, PW002322)

Organism: Escherichia coli
Category: Protein

## Summary
The maltodextrins and maltose transport operon consist of the genes malE, malF, malG. This operon's transcription is activated by Fis DNA-binding transcriptional dual regulator)binding to either 52 or -116. Transcription can also be activated by MalT-Maltotriose-ATP DNA-binding transcriptional activator binding to -41.5, -51.5, -197.5, -207.5, or -231.5. Transcription can also be activated by CRP-cAMP DNA-binding transcriptional dual regulator binding to -76.5, -105.5, -139.5, or -171.5. The repression of transcription of this operon regulated by CreB-Phosphorylated DNA-binding transcriptional regulator binding to 18.5

## Proteins
Sensor protein creC (creC, P08401); response regulator in two-component regulatory system with CreC (creB, P08368)

## Reactions and transport
1. CreC sensory histidine kinase - phosphorylated (creC) + response regulator in two-component regulatory system with CreC (creB) => response regulator in two-component regulatory system with CreC (creB)